Reaction: ATP + Tiazofurin monophosphate <-> Diphosphate + Tiazofurin adenine dinucleotide (SABIO-RK)

Homo sapiens: nicotinamide-nucleotide adenylyltransferase (EC 2.7.7.1), NMNAT2 (Q9BZQ4). Source: Initial-rate kinetics of human NMN-adenylyltransferases: substrate and metal ion specificity, inhibition by products and multisubstrate analogues, and isozyme contributions to NAD+ biosynthesis (PMID 17402747).
  - Tiazofurin monophosphate + ATP => Tiazofurin adenine dinucleotide + Diphosphate; tissue brain; rate law Michaelis-Menten; recombinant; pH 7.5, 30 °C; kcat/Km(Tiazofurin monophosphate) 0.209 M^-1 s^-1, concentration(ATP) 0.001 M, Km(Tiazofurin monophosphate) 0.00201 ± 0.0005 M, concentration(unknown compound) 2e-06 to 0.02 mg/ml, kcat 0.42 ± 0.08 s^-1, concentration(Tiazofurin monophosphate) 5e-05 to 0.001 M
Homo sapiens: nicotinamide-nucleotide adenylyltransferase (EC 2.7.7.1), NMNAT1 (Q9HAN9). Source: Initial-rate kinetics of human NMN-adenylyltransferases: substrate and metal ion specificity, inhibition by products and multisubstrate analogues, and isozyme contributions to NAD+ biosynthesis (PMID 17402747).
  - ATP + Tiazofurin monophosphate => Diphosphate + Tiazofurin adenine dinucleotide; tissue MCF-7 cell; rate law Michaelis-Menten; recombinant; pH 7.5, 30 °C; concentration(ATP) 0.001 M, concentration(unknown compound) 2e-06 to 0.02 mg/ml, kcat 0.55 s^-1, concentration(Tiazofurin monophosphate) 5e-05 to 0.001 M
  - Tiazofurin monophosphate + ATP => Tiazofurin adenine dinucleotide + Diphosphate; tissue MCF-7 cell; rate law Michaelis-Menten; recombinant; pH 7.5, 30 °C; kcat 14.9 ± 0.74 s^-1, Km(Tiazofurin monophosphate) 0.00037 ± 4e-05 M, kcat/Km(Tiazofurin monophosphate) 40.27 M^-1 s^-1, concentration(Tiazofurin monophosphate) 5e-06 to 0.001 M, concentration(unknown compound) 2e-06 to 0.02 mg/ml, concentration(ATP) 0.001 M